Organism: Homo sapiens

Regulation collected from pathway and interaction resources:
HIF1A (Hypoxia-inducible factor 1-alpha) regulates transcription of [this gene product] [HTRIdb; PMID 19828020]
Binding partners, no direction known: CEP76 [HPRD, SPIKE; PMID 16189514, 17145710]; [this gene product] [HINT, HPRD, HuRI, IntAct; PMID 7685356, 16189514, 21988832, 32296183]; GORASP2 [HuRI, IntAct; PMID 25416956, 29892012, 32296183]; LNX1 [HPRD, SPIKE; PMID 16189514, 16713569]; MALSU1 [HuRI, IntAct; PMID 25416956, 32296183]; NIF3L1 [HPRD, SPIKE; PMID 16189514, 16713569]; NUDT18 [HPRD, SPIKE; PMID 16189514, 17145710]; SDCBP [HuRI, IntAct; PMID 25416956, 32296183]

Intercellular roles and location: intracellular

Target: DCTD
Identifier: P32321
Protein name: Deoxycytidylate deaminase